Nfya: innate immunity interactions
Curated in InnateDB. Organism: Mus musculus.

- DNAJB1 interacts with Nfya (physical association; DNAJB1 dna). electrophoretic mobility supershift assay, B cell, B-lymphoma cell line, PMID 11306579
- HSPA1A interacts with Nfya (physical association; HSPA1A dna). electrophoretic mobility supershift assay, B cell, B-lymphoma cell line, PMID 11306579
- Nfya interacts with Hspa1a (physical association; Hspa1a dna). chromatin immunoprecipitation assay, neuroblast, neuroblastoma cell line, PMID 24041570
- Nfya interacts with Tgfbr2 (physical association; Tgfbr2 dna). electrophoretic mobility shift assay, embryonic carcinoma cell line, PMID 12840808